1,2-diacyl-sn-glycero-3-phospho-N-methylethanolamine

SwissLipids class SLM:000000360.
Parent class: 1,2-diacyl-sn-glycero-3-phospho-N-acylethanolamine
Formula: C8H14NO8PR2
SMILES: C[NH2+]CCOP([O-])(=O)OC[C@@H](COC([*])=O)OC([*])=O
ChEBI: CHEBI:64573
Lipid structures in the class: 1
PMIDs: 1847919, 2445736

1,2-diacyl-sn-glycerol + CDP-N-methylethanolamine => CMP(2-) + 1,2-diacyl-sn-glycero-3-phospho-N-methylethanolamine + H+ (RHEA:33772), catalysed by EPT1 (Saccharomyces cerevisiae S288c)
S-adenosyl-L-methionine + 1,2-diacyl-sn-glycero-3-phosphoethanolamine => S-adenosyl-L-homocysteine + H+ + 1,2-diacyl-sn-glycero-3-phospho-N-methylethanolamine (RHEA:11165), catalysed by OPI3 (Saccharomyces cerevisiae S288c), CHO2 (Saccharomyces cerevisiae S288c)
1,2-diacyl-sn-glycero-3-phospho-N-methylethanolamine + S-adenosyl-L-methionine => H+ + S-adenosyl-L-homocysteine + 1,2-diacyl-sn-glycero-3-phospho-N,N-dimethylethanolamine (RHEA:32736), catalysed by OPI3 (Saccharomyces cerevisiae S288c)
Proteins acting on it or on its members in Saccharomyces cerevisiae (strain ATCC 204508 / S288c) (Baker's yeast): EPT1 (Choline/ethanolaminephosphotransferase 1), OPI3 (Phosphatidyl-N-methylethanolamine N-methyltransferase), CHO2 (Phosphatidylethanolamine N-methyltransferase)